1-Deoxynojirimycin
Rattus norvegicus, Comparative Toxicogenomics Database, MeSH D017485

Interactions in context:
- 1-Deoxynojirimycin inhibits the reaction [Thapsigargin results in increased activity of CASP3 protein] (PMID 19028522)
- 1-Deoxynojirimycin inhibits the reaction [Tunicamycin results in increased activity of CASP3 protein] (PMID 19028522)
- 1-Deoxynojirimycin inhibits the reaction [Thapsigargin results in increased expression of DDIT3 protein] (PMID 19028522)
- 1-Deoxynojirimycin inhibits the reaction [Tunicamycin results in increased expression of DDIT3 protein] (PMID 19028522)
